Outline of cell cycle control and involvement of lncRNAs
Cell cycle regulation by long non-coding RNAs. Masatoshi Kitagawa, et al. Cell Mol Life Sci. 2013;70(24):4785-4794. PMC3830198, F1

Outline of cell cycle control and involvement of lncRNAs. The mammalian cell cycle is controlled by cyclin-dependent kinases (CDKs) and their related pathways. CDKs are activated via binding to their selected cyclins in specific phases of the cell cycle, following which they phosphorylate their target proteins. The CDK inhibitors (CKIs) negatively regulate the activities of CDKs and control the cell cycle. pRB regulates G1/S progression. The p53 pathway plays a role in DNA damage response as a gatekeeper of the genome. Several lncRNAs control the expression of cyclins-CDKs, CKIs, pRB and p53, and participate in cell cycle regulation. Some of these lncRNAs are induced by DNA damage and inhibit cell cycle progression by regulating these cell cycle regulators
